Nicorandil (JP18/USAN/INN)
KEGG drug D01810
Also called: Sigmart (TN)

Properties:
Formula: C8H9N3O4
Exact mass: 211.0593
Mol weight: 211.17

Efficacy:
Vasodilator (coronary)

Targets:
ABCC8(SUR1)/KCNJ11(KIR6.2)
ABCC9(SUR2)/KCNJ11(KIR6.2)
GUCY1A
GUCY1B

Pathways of the targets:
ABC transporters (hsa02010)
cGMP-PKG signaling pathway (hsa04022)
Vascular smooth muscle contraction (hsa04270)

Class:
Cardiovascular agent
DG01583  ATP-sensitive potassium channel opener
DG01657  Nitrovasodilator
Blood modifier agent
DG01950  Antithrombotic agent
DG01712  Antiplatelet agent

Classification:
Anatomical Therapeutic Chemical (ATC) classification > C CARDIOVASCULAR SYSTEM > C01 CARDIAC THERAPY > C01D VASODILATORS USED IN CARDIAC DISEASES > C01DX Other vasodilators used in cardiac diseases > C01DX16 Nicorandil
Therapeutic category of drugs in Japan > 2  Agents affecting individual organs > 21  Cardiovascular agents > 217  Vasodilators > 2171  Coronary dilators
Drug groups > Cardiovascular agent > DG01583  ATP-sensitive potassium channel opener
Drug groups > Cardiovascular agent > DG01657  Nitrovasodilator
Drug groups > Blood modifier agent > DG01950  Antithrombotic agent > DG01712  Antiplatelet agent
Target-based classification of drugs > Transporters > ABC transporters > ABCC subfamily > ABCC8(SUR1)/KCNJ11(KIR6.2)
Target-based classification of drugs > Transporters > ABC transporters > ABCC subfamily > ABCC9(SUR2)/KCNJ11(KIR6.2)
Target-based classification of drugs > Enzymes > Lyases (EC4) > Phosphorus-oxygen lyases > GUCY1A
Target-based classification of drugs > Enzymes > Lyases (EC4) > Phosphorus-oxygen lyases > GUCY1B
Drugs listed in the Japanese Pharmacopoeia > Chemicals

Comment:
Nicothinic acid derivative
Same as: C13280
Therapeutic category: 2171
ATC code: C01DX16
Product: D01810<JP>

Cross-references:
CAS: 65141-46-0
PubChem: 7848872
ChEBI: 31905
LigandBox: D01810
NIKKAJI: J4.534I
